Complex: BLNK-SH3KBP1 complex
Species: Homo sapiens
Database: CORUM
Description: The authors suggest a novel mechanism in regulation ofthe B cell signaling events in which CIN85 plays aspecific role by association with BLNK or c-Cbl.
Synonyms: CIN85-BLNK complex
Functions: B cell receptor signaling pathway
Cell line: HEK293 cells
Purification: coimmunoprecipitation
Reference: PMID 11071869

Subunits (2):
- BLNK (B cell linker): B-cell linker protein
- SH3KBP1 (SH3 domain containing kinase binding protein 1): SH3 domain-containing kinase-binding protein 1
